FadR regulon
Haemophilus parasuis SH0165, RegPrecise 3

Biological process: Fatty acid degradation
Effector: Palmitoyl-CoA; Oleoyl-CoA
Regulator family: GntR/Others
Regulator locus tag: HAPS_0101
Regulog: FadR - Pasteurellales
Regulator type: Transcription factor
Regulation mode: repressor (activator)
Size: 1 genes in 1 operons
Method: comparative genomics reconstruction; positions are relative to the first gene's start codon

Regulated operons:
Operon fadL
  Site: GACTGGTCGGAACTGTG at -142 (score 5.3)
  fadL (HAPS_0037): Long-chain fatty acid transport protein
